iAF692: Cysteine Metabolism
Organism: Methanosarcina barkeri str. Fusaro
6 reactions and 6 genes.

1. Serine O-acetyltransferase (SERAT), EC 2.3.1.30
   Acetyl-CoA + L-Serine <-> O-Acetyl-L-serine + Coenzyme A  (cytosol)
   Genes: Mbar_A2421

2. Cysteine synthase (CYSS), EC 2.5.1.47, 2.5.1.65
   O-Acetyl-L-serine + Hydrogen sulfide <-> Acetate + L-Cysteine + H+  (cytosol)
   Genes: Mbar_A2422

3. Cysteine Desulfhydrase (CYSDS), EC 4.4.1.28, 4.4.1.8, 4.4.1.1
   L-Cysteine + H2O -> Hydrogen sulfide + Ammonium + Pyruvate  (cytosol)
   Genes: Mbar_A3023

4. Cysteinyl-tRNA synthetase (CYSTRS), EC 6.1.1.16, 6.1.1.15
   ATP + L-Cysteine + TRNA(Cys) -> AMP + L-Cysteinyl-tRNA(Cys) + Diphosphate  (cytosol)
   Genes: Mbar_A1653

5. Phosphoadenylyl-sulfate reductase (thioredoxin) (PAPSR), EC 1.8.4.8
   3'-Phosphoadenylyl sulfate + Reduced thioredoxin -> 2 H+ + Adenosine 3',5'-bisphosphate + Sulfite + Oxidized thioredoxin  (cytosol)
   Genes: Mbar_A0559 or Mbar_A2943

6. TSR
   Hydrogen + Thiosulfate -> Hydrogen sulfide + Sulfite  (cytosol)